Ortholog: homogentisate solanesyltransferase
KEGG ortholog K12501
Symbol: HST
EC: 2.5.1.117

## Reactions catalysed
Homogentisate + all-trans-Nonaprenyl diphosphate <=> 2-Methyl-6-solanyl-1,4-benzoquinol + Diphosphate + CO2 (R08782)

## Pathways
Ubiquinone and other terpenoid-quinone biosynthesis (map00130)
Metabolic pathways (map01100)
Biosynthesis of secondary metabolites (map01110)
Biosynthesis of cofactors (map01240)

## Modules
Plastoquinone biosynthesis, homogentisate + solanesyl-PP => plastoquinol (M00933)

## Functional classification
KEGG Orthology (KO) > Brite Hierarchies > Protein families: metabolism > Prenyltransferases
Enzymes > 2. Transferases > 2.5  Transferring alkyl or aryl groups, other than methyl groups > 2.5.1  Transferring alkyl or aryl groups, other than methyl groups (only sub-subclass identified to date) > 2.5.1.117  homogentisate solanesyltransferase
Prenyltransferases > Compound prenylation > HGA prenyltransferase

## Genes in model organisms
Arabidopsis thaliana (thale cress): HST
Oryza sativa japonica (Japanese rice): HPT2

## Cross-references
GO: 0010357

## References
Sadre R et al. Characterization of homogentisate prenyltransferases involved in plastoquinone-9 and tocochromanol biosynthesis. FEBS Lett 580:5357-62 (2006) doi:10.1016/j.febslet.2006.09.002
Sadre R et al. Catalytic reactions of the homogentisate prenyl transferase involved in plastoquinone-9 biosynthesis. J Biol Chem 285:18191-8 (2010) doi:10.1074/jbc.M110.117929
